IL1beta-mediated signaling pathway (Human)
GO-CAM causal activity model. Organism: Homo sapiens.

Activities:
1. cysteine-type endopeptidase activity, enabled by CASP1 [direct assay: PMID 2787508]
   input: IL1B [PMID 2787508]
   occurs in: cytosol [PMID 20197547]
   part of: protein maturation [PMID 15326478]
   directly positively regulates (+) step 2 (IL1B cytokine activity) [direct assay: PMID 2787508]

2. cytokine activity, enabled by IL1B [direct assay: PMID 33246504]
   input: IL1R1 [PMID 2950091]
   occurs in: extracellular region [PMID 20041150]
   part of: interleukin-1-mediated signaling pathway [PMID 2950091]
   directly positively regulates (+) step 3 (IL1R1 interleukin-1 receptor activity) [direct assay: PMID 2950091]

3. interleukin-1 receptor activity, enabled by IL1R1 [direct assay: PMID 2950091]
   input: MYD88 [PMID 9430229]
   occurs in: plasma membrane [PMID 2530587]
   part of: interleukin-1-mediated signaling pathway [PMID 2950091]
   directly positively regulates (+) step 6 (MYD88 molecular adaptor activity) [direct assay: PMID 9430229]; step 4 (IL1RAP coreceptor activity) [direct assay: PMID 7775431]

4. coreceptor activity, enabled by IL1RAP [direct assay: PMID 10854325]
   input: TOLLIP [PMID 10854325]
   occurs in: plasma membrane [PMID 10854325]
   part of: interleukin-1-mediated signaling pathway [PMID 9065432]
   directly positively regulates (+) step 5 (TOLLIP molecular adaptor activity) [direct assay: PMID 10854325]

5. molecular adaptor activity, enabled by TOLLIP [direct assay: PMID 10854325]
   input: IRAK1 [PMID 10854325]
   occurs in: extrinsic component of plasma membrane [PMID 10854325]
   part of: interleukin-1-mediated signaling pathway [PMID 10854325]
   directly positively regulates (+) step 8 (IRAK1 kinase activity) [direct assay: PMID 10854325]

6. molecular adaptor activity, enabled by MYD88 [direct assay: PMID 9430229]
   input: IRAK4 [PMID 20485341]
   occurs in: extrinsic component of plasma membrane [PMID 9430229]
   part of: interleukin-1-mediated signaling pathway [PMID 9430229]
   directly positively regulates (+) step 7 (IRAK4 kinase activity) [direct assay: PMID 20485341]

7. kinase activity, enabled by IRAK4 [direct assay: PMID 11960013]
   input: IRAK1 [PMID 11960013]
   occurs in: extrinsic component of plasma membrane [PMID 20485341]
   part of: interleukin-1-mediated signaling pathway [PMID 20485341]
   directly positively regulates (+) step 8 (IRAK1 kinase activity) [direct assay: PMID 11960013]

8. kinase activity, enabled by IRAK1 [direct assay: PMID 14625308]
   input: IRAK1 [PMID 14625308]
   occurs in: cytoplasm [PMID 14625308]
   part of: interleukin-1-mediated signaling pathway [PMID 14625308]
   is causally upstream of, positive effect (+) step 9 (MAP3K7 kinase activity)

9. kinase activity, enabled by MAP3K7 [direct assay: PMID 11460167]
   occurs in: cytoplasm

Gene products: CASP1, IL1B, IL1R1, IL1RAP, IRAK1, IRAK4, MAP3K7, MYD88, TOLLIP